Glycerophospholipid metabolism in Rickettsia rickettsii (strain Iowa)

Class: Membrane lipid metabolism

Member: Glycerol-3-phosphate dehydrogenase [NAD(P)+], gene gpsA (RrIowa_0734), UniProt B0BXL6, EC 1.1.1.94
  dihydroxyacetone phosphate + NADH + H(+) => sn-glycerol 3-phosphate + NAD(+) [RHEA:11092]
  dihydroxyacetone phosphate + NADPH + H(+) => sn-glycerol 3-phosphate + NADP(+) [RHEA:11096]
  Location: Cytoplasm
  Evidence for the pathway: by sequence model
